Cholesterol
Caenorhabditis elegans, Comparative Toxicogenomics Database, MeSH D002784

Interactions in context:
- Cholesterol inhibits the reaction [bisphenol A results in increased expression of C06H2.2 mRNA] (PMID 31445225)
- Cholesterol inhibits the reaction [bisphenol A results in increased expression of STRL-1 mRNA] (PMID 31445225)

Effects on cell and tissue processes:
- Cholesterol affects the reaction [STRL-1 protein affects apoptotic process], in Gonads, Cell Nucleus (PMID 31445225)
- Cholesterol inhibits the reaction [bisphenol A results in increased apoptotic process], in Gonads, Cell Nucleus (PMID 31445225)
- Cholesterol affects the reaction [STRL-1 protein affects embryo development ending in birth or egg hatching], in Embryo, Nonmammalian (PMID 31445225)
- Cholesterol inhibits the reaction [bisphenol A results in decreased embryo development ending in birth or egg hatching], in Embryo, Nonmammalian (PMID 31445225)
- bisphenol A inhibits the reaction [Cholesterol affects the reaction [STRL-1 protein affects meiotic cell cycle process involved in oocyte maturation]], in Gonads, Cell Nucleus (PMID 31445225)
- Cholesterol affects the reaction [STRL-1 protein affects meiotic cell cycle process involved in oocyte maturation], in Gonads, Cell Nucleus (PMID 31445225)
- Cholesterol inhibits the reaction [bisphenol A results in decreased meiotic cell cycle process involved in oocyte maturation], in Gonads, Cell Nucleus (PMID 31445225)
- Cholesterol affects the reaction [STRL-1 protein affects negative regulation of brood size] (PMID 31445225)
- Cholesterol inhibits the reaction [bisphenol A results in increased negative regulation of brood size] (PMID 31445225)
- Cholesterol inhibits the reaction [bisphenol A results in decreased parturition] (PMID 31445225)
- Cholesterol affects response to alcohol (PMID 22574115)
